S-adenosylmethioninamine biosynthesis in Shigella flexneri

Class: Amine and polyamine biosynthesis

Sub-pathway: S-adenosylmethioninamine from S-adenosyl-L-methionine
Step 1 of 1: S-adenosylmethionine decarboxylase proenzyme, gene speD (SF0117), UniProt P0A7F8, EC 4.1.1.50
  S-adenosyl-L-methionine + H(+) = S-adenosyl 3-(methylsulfanyl)propylamine + CO2 [RHEA:15981]
  Cofactors: pyruvate
  Function: Catalyzes the decarboxylation of S-adenosylmethionine to S-adenosylmethioninamine (dcAdoMet), the propylamine donor required for the synthesis of the polyamines spermine and spermidine from the diamine putrescine.
  Evidence for the pathway: by sequence model
